YPT11 (SGD:S000005248)
GO-CAM causal activity model. Organism: Saccharomyces cerevisiae S288C.

Annotated activities:
- YPT11 acts in mitochondrion localization [mutant phenotype: PMID 23139336]
Other statements:
- YPT11 (located in cellular bud neck) [direct assay: PMID 12391144]
- YPT11 (located in cellular bud tip) [direct assay: PMID 12391144]
- YPT11 (located in endoplasmic reticulum) [direct assay: PMID 16980630]
- YPT11 (located in incipient cellular bud site) [direct assay: PMID 12391144]